# LHY regulon

Organism: Arabidopsis thaliana
Source: AGRIS AtRegNet

Repressed targets (2):
- TOC1 (AT5G61380), CCT motif -containing response regulator protein: direct, Alabadi et al. 2001, PMID 11486091
- ELF4 (AT2G40080), EARLY FLOWERING-like protein (DUF1313): direct, Li et al.

Regulator gene: AT1G01060, Homeodomain-like superfamily protein
